Norethindrone
Rodentia, Comparative Toxicogenomics Database, MeSH D009640

Effects on cell and tissue processes:
- Norethindrone results in increased positive regulation of intracellular estrogen receptor signaling pathway, in Uterus (PMID 30192161)
